ANXA4 (Homo sapiens): relations recorded in Comparative Toxicogenomics Database
This database curates links between chemicals and genes. Its gene-to-gene pairs are inferred by rule, often only because both genes are linked to the same chemical, so the cited papers may not show a direct effect.

ANXA4 changes the state of CASP3 [PMID 24150977, 25846798]; PARP1 [PMID 24150977]; PTK2 [PMID 24150977, 25846798].
ANXA4 controls production of Platinum [PMID 24150977].
ANXA4 has its expression controlled by NOG [PMID 27188386].
ANXA4 has its state changed by AQP7 [PMID 11972053, 32406909]; AQP9 [PMID 11972053, 19341753, 32406909]; AS3MT [PMID 28537708, 32406909]; ATOX1 [PMID 14534351, 15359738, 32278528]; ATP7A [PMID 11350187, 14534351, 14985339, 15359738, 15467011, 15923132 and 6 more]; ATP7B [PMID 14534351, 15359738, 16549536, 24368744, 24522273, 32278528]; CLDN3 [PMID 14534351, 15359738, 23053666]; CLDN4 [PMID 14534351, 15359738, 23053666]; CTSL [PMID 23968587, 32406909]; GSTO1 [PMID 16930657, 32406909]; MTHFR [PMID 14534351, 15359738, 24583748]; PNP [PMID 12928150, 19248796, 32406909]; SCO1 [PMID 14534351, 15359738, 21563821]; SCO2 [PMID 14534351, 15359738, 21563821, 23345593]; SELENBP1 [PMID 14534351, 15359738, 23720494]; SLC10A1 [PMID 27129696, 32209977]; SLC31A1 [PMID 14534351, 15359738, 25594011, 32278528]; SLC31A2 [PMID 14534351, 15359738, 24522273]; SLCO1B1 [PMID 16479312, 32406909]; SMIM1 [PMID 14534351, 15359738, 23720494].
ANXA4 is affected by (-)-epigallocatechin 3-gallate [PMID 31195006]; 17beta-hydroxy-17-methylestra-4,9,11-trien-3-one [PMID 17152098]; 2,3,7,8-tetrachlorodibenzodioxine [PMID 20106945, 21215274, 21632981]; 5-aza-2'-deoxycytidine [PMID 17330099]; 5-fluorouracil [PMID 15109396]; Aflatoxin B2 alpha [PMID 30157460]; Arsenic [PMID 25304211]; Bisphenol B [PMID 34186270]; Copper; N(alpha)-methyl-L-tryptophan [PMID 31054353]; Resveratrol [PMID 23557933, 26667767]; aflatoxin B1 [PMID 30157460]; all-trans-retinoic acid [PMID 21934132, 33167477]; amiodarone [PMID 19774075]; aristolochic acid A [PMID 33212167]; arsenite(3-) [PMID 32406909]; belinostat [PMID 27188386]; benzo[a]pyrene [PMID 27901495]; benzo[e]pyrene [PMID 30157460]; benzoates [PMID 29472718]; bis(2-ethylhexyl) phthalate [PMID 31163220]; bisphenol A [PMID 25047013, 25181051, 30903817, 34186270, 34585602, 37567409]; butanal [PMID 26079696]; butyric acid [PMID 34581912]; caffeine [PMID 31195006, 35688186].
ANXA4 is affected by camptothecin [PMID 17374387]; carbamazepine [PMID 25979313]; carboplatin [PMID 24150977]; cisplatin [PMID 24150977, 27392435]; copper(II) sulfate [PMID 19549813, 19789285]; cyclosporin A [PMID 25562108, 27989131]; daunorubicin [PMID 17374387]; dexamethasone [PMID 22733784, 25047013]; dicrotophos [PMID 28302478]; dorsomorphin [PMID 27188386]; doxorubicin [PMID 29803840]; entinostat [PMID 26272509, 27188386]; enzalutamide [PMID 30940724]; ethyl methanesulfonate [PMID 23649840]; etoposide [PMID 17374387]; fluorescein 5-isothiocyanate; formaldehyde [PMID 23649840]; hydrogen peroxide [PMID 20044591]; ivermectin [PMID 32959892]; lead(0) [PMID 19921347]; lipopolysaccharide [PMID 26667767]; mercury dibromide [PMID 26272509, 27188386]; methapyrilene [PMID 30157460]; methyl methanesulfonate [PMID 23649840]; methylmercury chloride [PMID 23179753].
ANXA4 is affected by methylparaben [PMID 31745603]; nickel atom [PMID 23195993]; niclosamide [PMID 36318118]; paracetamol [PMID 21420995, 22230336, 29067470, 29246445, 33387578]; perfluorooctanoic acid [PMID 26879310, 36326898]; phenylmercury acetate [PMID 26272509, 27188386]; phenytoin [PMID 14741686]; quercetin [PMID 14750173]; rotenone [PMID 29955902]; silicon dioxide [PMID 25895662]; temozolomide [PMID 31758290]; tert-butyl hydroperoxide [PMID 15336504]; trichostatin A [PMID 24935251, 26272509, 27188386]; urethane [PMID 28818685]; valproic acid [PMID 23179753, 23527032, 24383497, 26272509, 27188386, 28001369 and 1 more]; vorinostat [PMID 17330099].
ANXA4 is in a complex with G3BP1.